EC 3.4.21.101: xanthomonalisin

Reaction catalysed:
- Cleavage of casein
Other names: sedolisin-B; xanthomonapepsin; Xanthomonas aspartic proteinase
Comments:
- Secreted by the bacterium Xanthomonas sp.
- Belongs to peptidase family S53.
- Formerly EC 3.4.23.33.
Class: Hydrolases (EC 3.-.-.-) > Acting on peptide bonds (peptidases) (EC 3.4.-.-) > Serine endopeptidases (EC 3.4.21.-)
Cofactors recorded on its proteins: Ca(2+) (1)

Swiss-Prot proteins (1 in 1 organisms):
- Xanthomonas sp. (strain T-22): Q60106
